Pathway figure: Summarized molecular mechanisms of the signaling pathway involving the EGFR, TrkB, KRAS HIF-1A and VEGF-A genes; adapted from
Paper: Anti-EGFR treatment effects on laryngeal cancer stem cells. Glaucia Maria de Mendonça Fernandes, et al. Am J Transl Res. 2021;13(1):143-155. PMC7847503, F7
Text mining of the figure suggests these Homo sapiens genes: EGF, BDNF, VEGFA, EGFR, GRB2, KRAS, ATF4

Caption: Summarized molecular mechanisms of the signaling pathway involving the EGFR, TrkB, KRAS HIF-1α and VEGF-A genes; adapted from [,]. 1) Phosphorylation resulting from BDNF/TrkB binding can also activate KRAS; however, TrkB gene expression was not found in either subpopulation. This suggests that only EGFR is activating the KRAS gene. 2) Phosphorylation resulting from EGFR/EGF binding activates KRAS, which leads to cell proliferation. The results of our present and previous studies showed high KRAS and EGFR expression in the CSC subpopulation []. 3) Only cetuximab [] binds with EGFR, which blocks EGFR/EGF binding; we suggest that this isolated treatment does not inhibit KRAS inactivation. 4) KRAS gene can active HIF1α and consequently VEGF-A. In this study, these genes were highly expressed in the CSC subpopulation. 5) VEGF-A/VEGFR binding can activate KRAS by the PCLy pathway leading to vascular proliferation. Created with BioRender.com.
